Protein: S100A11 (S100 calcium binding protein A11)
Species: Homo sapiens
Database: PhosphoSitePlus regulatory sites
Protein type: Calcium-binding; Cell cycle regulation; DNA replication
UniProt: P31949

Modified sites with a known effect (2):
- T10 phosphorylation: KISSPTEtERCIESL | domain S_100 | function: intracellular localization | process: cell cycle regulation; cell growth, altered | protein binding: NCL (induced) | note: Nuclear translocation is mediated by T10 phosphorylation. Calcium induced growth inhibition is mediated by T10 and S94 phosphorylation.;  induces nuclear localization at cell confluency | PMID 10851017; 14623863
- S94 phosphorylation: LAMACHDsFLKAVPS | function: intracellular localization | process: cell growth, altered | protein binding: NCL (induced) | note: Nuclear translocation is mediated by T10 phosphorylation. Calcium induced growth inhibition is mediated by T10 and S94 phosphorylation. | PMID 14623863
